A KEGG ortholog group

Functional classification:
KEGG Orthology (KO) > Brite Hierarchies > Protein families: signaling and cellular processes > Transporters
Transporters > ABC transporters, prokaryotic type > Mineral and organic ion transporters > NitT/TauT family transporter

Name of this ortholog: NitT/TauT family transport system permease protein
KEGG ortholog K02050
Symbol: ABC.SN.P

Genes in model organisms:
Bacillus subtilis subsp. subtilis 168: ytlD
Pseudomonas aeruginosa PAO1: PA2327, PA3512
Synechocystis sp. PCC 6803: sll1081

Cross-references:
COG: COG0600
TC: 3.A.1.16 3.A.1.17

References:
Saier MH Jr. Families of transmembrane transporters selective for amino acids and their derivatives. Microbiology 146 ( Pt 8):1775-95 (2000) doi:10.1099/00221287-146-8-1775
